Organism: Saccharomyces cerevisiae S288C
Source: YHTP2008, clusters from affinity purification and mass spectrometry

Subunits:
1. CAF16
2. SAH1

Complex: High-throughput cluster 319